MNXR137287: Inositol phosphosphingolipids phospholipase C

Reaction: Ceramide (MNXM1105911) + 1D-myo-inositol 3-phosphate (MNXM1364686) = inositol-phosphoryl-D-ceramide (MNXM7447) + H2O (WATER)
Not balanced or not checked.

The same reaction in each source database:
- ModelSEED rxn13017 (Inositol phosphosphingolipids phospholipase C; ISC1_3_1): H2O + inositol-phosphoryl-D-ceramide = Ceramide + Inositol 3-phosphate
